Target: GABRA1+GABRB1+GABRG2
Organism: Homo sapiens
Identifier: complex of P14867_P18505_P18507

Regulation collected from pathway and interaction resources:
1. CAV3+DAG1+DMD+DTNA+DTNB+LAMA2+NOS1+SGCA+SGCB+SGCD+SGCG+SNTA1+SNTB1+SNTB2+SNTG1+SNTG2 complex activates GABRA1+GABRB1+GABRG2 [SIGNOR; PMID 22626542]

Intercellular roles and location: cell surface, ion channel, plasma membrane, receptor, transmembrane, transporter